Enzyme: glucan endo-1,6-beta-glucosidase
EC 3.2.1.75
Class: Hydrolases > Glycosylases > Glycosidases, i.e. enzymes that hydrolyse O- and S-glycosyl compounds
Systematic name: 6-beta-D-glucan glucanohydrolase
Also called: endo-1,6-beta-glucanase; beta-1->6)-beta-D-glucanase; beta-1,6-glucanase-pustulanase; beta-1,6-glucan hydrolase; beta-1,6-glucan 6-glucanohydrolase; 1,6-beta-D-glucan glucanohydrolase

## Reaction
- Random hydrolysis of (1->6)-linkages in (1->6)-beta-D-glucans

## Comment
- Acts on lutean, pustulan and 1,6-oligo-beta-D-glucosides.

## Orthologs
- glucan endo-1,6-beta-glucosidase (NEG1, K22276)
- glucan endo-1,6-beta-glucosidase (EXGB, K22277)

## History
- EC 3.2.1.75 created 1972

## References
- REESE ET et al. Beta-d-1, 6-Glucanases in fungi. Can J Microbiol 8:327-34 (1962) PMID:14491003
